MNXR173988: chlorite:acceptor oxidoreductase

Reaction: chlorite + Acceptor + H2O = chlorate + a reduced two electron carrier
Not balanced or not checked.
EC numbers: 1.97.1.1 (chlorate reductase)

The same reaction in each source database:
- ModelSEED rxn17369 (chlorite:acceptor oxidoreductase; 1.97.1.1-RXN.c; chlorate reductase; chlorate reductase C): Chlorate + Donor-H2 = H2O + H+ + Chlorite + Acceptor
- ModelSEED rxn17370 (chlorite:acceptor oxidoreductase; 1.97.1.1-RXN.p; chlorate reductase; chlorate reductase C): Chlorate + Donor-H2 = H2O + H+ + Chlorite + Acceptor
